Puniya2021 - Naive CD4+ T cell metabolic model (BioModels MODEL1909260003)

CD4+ T cells are critical components in the human immune system. They produce cytokines to fight against pathogens and abnormal cells and stimulate other cells, such as B cells, macrophages, and neutrophils, to generate an immune response. Naive CD4+ T cells are precursor cells that can differentiate into T helper - 1, - 2, - 17 (Th1, Th2, Th17) and regulatory T cells (Tregs) subtypes based on the type of pathogens or disease. The naive CD4+ T cell model consists of 5179 reactions, 3153 metabolites, and 1055 genes. Together with Th1, Th2, and Th17 models, the naive CD4+ T cell model helped identify drug targets and repurposable drugs against autoimmune diseases.
Publication: Integrative computational approach identifies drug targets in CD4+ T-cell-mediated immune disorders | Bhanwar Lal Puniya, Rada Amin, Bailee Lichter, Robert Moore, Alex Ciurej, Sydney J. Bennett, Ab Rauf Shah, Matteo Barberis, Tomáš Helikar | NPJ Systems Biology and Applications , 1/ 2021 , DOI: 10.1038/s41540-020-00165-3 | Department of Biochemistry, University of Nebraska-Lincoln, Lincoln, USA. Systems Biology, School of Biosciences and Medicine, Faculty of Health and Medical Sciences, University of Surrey, Guildford, UK. Centre for Mathematical and Computational Biology, CMCB, University of Surrey, Guildford, UK. Synthetic Systems Biology and Nuclear Organization, Swammerdam Institute for Life Sciences, University of Amsterdam, Amsterdam, The Netherlands. | CD4+ T cells provide adaptive immunity against pathogens and abnormal cells, and they are also associated with various immune-related diseases. CD4+ T cells’ metabolism is dysregulated in these pathologies and represents an opportunity for drug discovery and development. Genome-scale metabolic modeling offers an opportunity to accelerate drug discovery by providing high-quality information about possible target space in the context of a modeled disease. Here, we develop genome-scale models of naïve, Th1, Th2, and Th17 CD4+ T-cell subtypes to map metabolic perturbations in rheumatoid arthritis, multiple sclerosis, and primary biliary cholangitis. We subjected these models to in silico simulations for drug response analysis of existing FDA-approved drugs and compounds. Integration of disease-specific differentially expressed genes with altered reactions in response to metabolic perturbations identified 68 drug targets for the three autoimmune diseases. In vitro experimental validation, together with literature-based evidence, showed that modulation of fifty percent of identified drug targets suppressed CD4+ T cells, further increasing their potential impact as therapeutic interventions. Our approach can be generalized in the context of other diseases, and the metabolic models can be further used to dissect CD4+ T-cell metabolism.

Format: SBML (L3V1)

Annotations: hasProperty; Mathematical Modelling Ontology Constraint-based model